Candidate Homo sapiens genes, from OCR of the figure and alias matching: MAPK1, MAPK12, MAPK10, MAPK13, MAPK9, MAPK11, MAPK14, MAPK8, MAPK3

Caption: A model for the control of germline proliferation, oocyte growth, and meiotic maturation by GLP-1/Notch and MSP signaling. One of the two adult hermaphrodite gonad arms is depicted (indicated are: DTC, distal tip cell; TZ, transition zone; and proximal oocytes, −1 to −3). p-rMLC is shown in brackets to indicate that MSP signaling is sufficient to promote rMLC phosphorylation in the germline, whereas the glp-1 pathway appears dispensable.
Paper: Control of Oocyte Growth and Meiotic Maturation in C. elegans. Seongseop Kim, et al. Adv Exp Med Biol. ;757:10.1007/978-1-4614-4015-4_10. PMC3819423, F3
Pathway figure: A model for the control of germline proliferation, oocyte growth, and meiotic maturation by GLP-1/Notch and MSP signaling
